Reaction: N-carbamoylputrescine + NH4(+) = agmatine + H2O
Mass and charge balanced.
Compounds:
- N-carbamoylputrescine (MNXM1243; chebi:58318), C5H14N3O, charge 1, SMILES NC(=O)NCCCC[NH3+]
- NH4(+) (MNXM729302; chebi:28938), H4N, charge 1, SMILES [H][N+]([H])([H])[H]
- agmatine (MNXM328; chebi:58145), C5H16N4, charge 2, SMILES NC(=[NH2+])NCCCC[NH3+]
- H2O (WATER; mnx:WATER), H2O, charge 0, SMILES [H]O[H]

The same reaction in each source database:
- BiGG: Ammonium + N-Carbamoylputrescine = H2O H2O + H+ + Agmatine
- BiGG: Ammonium + N-Carbamoylputrescine = Agmatine + H2O H2O
- BiGG: H+ + Ammonium + N-Carbamoylputrescine = Agmatine + H2O H2O
- KEGG: Agmatine + H2O <=> N-Carbamoylputrescine + Ammonia
- MetaCyc: H2O + agmatine => ammonium + N-carbamoylputrescine
- Rhea: agmatine + H2O = N-carbamoylputrescine + NH4(+)
- SABIO-RK: H2O + Agmatine = NH3 + N-Carbamoylputrescine
- ModelSEED: H2O + Agmatine = NH3 + N-Carbamoylputrescine
- VMH: Water + agmatinium(2+) => Ammonium + N-Carbamoylputrescine

Names: Agmatine deiminase, mitochondria; Agmatine deiminase; Agmatine deiminase, nucleus; Agmatine deaminase; agmatine iminohydrolase; Agmatine iminohydrolase; R01416; agmatine amidinohydrolase; agmatine deiminase; AGMATINE-DEIMINASE-RXN.m; AGMATINE-DEIMINASE-RXN; reac_161; agmatine deiminase, mitochondria; R_AGDI; agmatine deiminase, nucleus; R_AGDIn
EC numbers: 3.5.3.12 (agmatine deiminase)
Source identifiers: BiGG AGDI, BiGG AGDI_1, BiGG AGDIn, BiGG AGMDA, KEGG R01416, MetaCyc AGMATINE-DEIMINASE-RXN, Rhea 18037, SABIO-RK 1603, ModelSEED rxn01029, ModelSEED rxn27690, ModelSEED rxn30602, ModelSEED rxn35369, ModelSEED rxn35370, VMH AGMD
MetaNetX MNXR95529
